Brassinosteroid (BR) biosynthesis pathway (modified from [19,34,35])
Brassinosteroids in Cucurbits: Modulators of Plant Growth Architecture and Stress Response. Renata Słomnicka, et al. Int J Mol Sci. 2025 Aug;26(15). PMC12346612, F2

Schematic representation of the brassinosteroid (BR) biosynthesis pathway (modified from [19,34,35]). BR biosynthesis begins with squalene (violet background), and many BR intermediates are subsequently synthesized (black letters) to produce biologically active BRs. BR biosynthesis is catalyzed by numerous enzymes (red letters). The process consists of two pathways: the CN-independent pathway (yellow background) and the CN-dependent pathway, which includes early (green background) and late C6-oxidation (blue background). The CYP734A1 inactivates BL into 26-OH-BL (gray background) via C26 hydroxylation to maintain optimal hormone levels
